Text mining of the figure suggests these Homo sapiens genes: STAT3, ADA, ADK

Caption: Schematic representation of the key CSC signalling pathways TGF-β, JAK/STAT3, and Nf-κB. Some of the current drugs targeting these pathways in CSCs are shown.Abbreviations: TGF-β, transforming growth factor-β; R-Smad, receptor-regulated Smad; Co-Smad, common Smad; JAK, Janus kinase; STAT, signal transducer and activator of transcription; NF-κB, nuclear factor kappa-B; IκB, inhibitor of NF-κB; IKK, inhibitor of NF-κB kinase.
Paper: Self-Renewal Signalling Pathway Inhibitors: Perspectives on Therapeutic Approaches for Cancer Stem Cells. Qingyun Zhu, et al. Onco Targets Ther. 2020;13:525-540. PMC6970631, F3
Pathway figure: Key CSC signalling pathways TGFB, JAK/STAT3, and NfKB
